Low-dose tissue plasminogen activator in patients with refractory hypoxia due to presumed microthrombi in pulmonary vasculature in coronavirus disease 2019: A case series and review of the literature
Role of low-dose tissue plasminogen activator in patients with refractory hypoxia due to presumed microthrombi in pulmonary vasculature in coronavirus disease 2019: A case series and review of the literature. Zia Hashim, et al. Lung India. 2022 May-Jun;39(3):286-291. PMC9200208, F3

Severe acute respiratory syndrome-coronavirus-2 attaches to angiotensin-converting enzyme-2 receptors present on the vascular endothelium and damages it by direct infection, which leads to apoptosis and release of tissue factor and von Willebrand factor, activation of the complement pathway and activation of leucocytes, which lead to the release of interleukins. All these factors lead to the formation of fibrin from fibrinogen. Common phenotypes of acute respiratory distress syndrome in COVID-19 infection: L-type and H-type. Proposed mechanism of action of tissue plasminogen activator in the L-type phenotype

Text mining of the figure suggests these Homo sapiens genes: GLA, ACE, PLG
